SynGO synapse annotation of Eif5a
Organism: Rattus norvegicus
Type: Gene Ontology causal activity model
Rationale: IF5A1_RAT was found in table 1. For proteins coming from datasets derived from PSD (detergent-resistant synaptic junctions) preparations without defined selection / enrichment of the pre- or postsynaptic compartment we cannot assign these proteins to excitatory and/or inhibitory nor to the presynapse or / and postsynapse without further information. 12/6/2017 Pim - The NCBInr protein sequence with id 20864488 was traced back to current rat Uniprot protein sequence wiith accession 'Q3T1J1'. This best match had score: E-value: 4.9e-86 Score: 663 Ident.: 100.0% Positives : 100.0% Query Length: 127 Match Length: 154. Experimental description: "In brief, in the original method, forebrains of 30 days old untreated rats were homogenized in homogenization buffer ...". P. 988
Gene products: Eif5a

Annotated activities:
1. activity of Eif5a [cell fractionation, mass spectrometry: PMID 14532281]
   occurs in: synapse (part of forebrain) [PMID 14532281]